A mathematical model


Species
- Ethanol: symbol Species0; initial 2.5e-05. M
- NAD+: symbol Species1; initial 0
- Acetaldehyde: symbol Species2; initial 0
- H+: symbol Species3; initial 0
- NADH: symbol Species4; initial 0
- S-(Hydroxymethyl)glutathione: symbol Species6; initial 0
- S-Formylglutathione: symbol Species7; initial 0

Reactions
1. [ADH5 oxidises S-HMGSH to S-FGSH]: NAD+ + S-(Hydroxymethyl)glutathione => S-Formylglutathione + H+ + NADH
   rate = Vmax * A / (Km + A)
   with Vmax = 5e-07, Km = 0.0002, A
   Michaelis-Menten

This is cutmodel (SBML model, repository Dynamic-Systems-Biology/BSB-2023-Framework).